Organism: Homo sapiens

Subunits:
NF-kappa-B inhibitor alpha (NFKBIA, UniProt P25963)
Proto-oncogene c-Rel (REL, UniProt Q04864). Proto-oncogene that may play a role in differentiation and lymphopoiesis. NF-kappa-B is a pleiotropic transcription factor which is present in almost all cell types and is involved in many biological processed such as inflammation, immunity, differentiation, cell growth, tumorigenesis and apoptosis. NF-kappa-B is a homo- or heterodimeric complex formed by the Rel-like domain-containing proteins RELA/p65, RELB, NFKB1/p105, NFKB1/p50, REL and NFKB2/p52. The dimers bind at kappa-B sites in the DNA of their target genes and the individual dimers have distinct preferences for different kappa-B sites that they can bind with distinguishable affinity and specificity. Different dimer combinations act as transcriptional activators or repressors, respectively. NF-kappa-B is controlled by various mechanisms of post-translational modification and subcellular compartmentalization as well as by interactions with other cofactors or corepressors. NF-kappa-B complexes are held in the cytoplasm in an inactive state complexed with members of the NF-kappa-B inhibitor (I-kappa-B) family. In a conventional activation pathway, I-kappa-B is phosphorylated by I-kappa-B kinases (IKKs) in response to different activators, subsequently degraded thus liberating the active NF-kappa-B complex which translocates to the nucleus. The NF-kappa-B heterodimer RELA/p65-c-Rel is a transcriptional activator.
Transcription factor p65 (RELA, UniProt Q04206). NF-kappa-B is a pleiotropic transcription factor present in almost all cell types and is the endpoint of a series of signal transduction events that are initiated by a vast array of stimuli related to many biological processes such as inflammation, immunity, differentiation, cell growth, tumorigenesis and apoptosis. NF-kappa-B is a homo- or heterodimeric complex formed by the Rel-like domain-containing proteins RELA/p65, RELB, NFKB1/p105, NFKB1/p50, REL and NFKB2/p52 and the heterodimeric p65-p50 complex appears to be most abundant one. The dimers bind at kappa-B sites in the DNA of their target genes and the individual dimers have distinct preferences for different kappa-B sites that they can bind with distinguishable affinity and specificity. Different dimer combinations act as transcriptional activators or repressors, respectively. NF-kappa-B is controlled by various mechanisms of post-translational modification and subcellular compartmentalization as well as by interactions with other cofactors or corepressors. NF-kappa-B complexes are held in the cytoplasm in an inactive state complexed with members of the NF-kappa-B inhibitor (I-kappa-B) family. In a conventional activation pathway, I-kappa-B is phosphorylated by I-kappa-B kinases (IKKs) in response to different activators, subsequently degraded thus liberating the active NF-kappa-B complex which translocates to the nucleus. NF-kappa-B heterodimeric p65-p50 and p65-c-Rel complexes are transcriptional activators. The NF-kappa-B p65-p65 complex appears to be involved in invasin-mediated activation of IL-8 expression. The inhibitory effect of I-kappa-B upon NF-kappa-B the cytoplasm is exerted primarily through the interaction with p65. p65 shows a weak DNA-binding site which could contribute directly to DNA binding in the NF-kappa-B complex. Associates with chromatin at the NF-kappa-B promoter region via association with DDX1. Essential for cytokine gene expression in T-cells (PubMed:15790681).

Enzyme or complex: IKB(alpha)-RELA-cREL complex